Organism: Arabidopsis thaliana
Source: ATRM (Arabidopsis Transcriptional Regulatory Map)

Activated targets (2):
- PHB (AT2G34710), Homeobox-leucine zipper family protein / lipid-binding START domain-containing protein: PMID 16006579, 15208415, 17028202, 14508003, 17293570, 17601823
- LOB (AT5G63090), Lateral organ boundaries (LOB) domain family protein: PMID 17557810, 14508003, 17601823

Repressed targets (13):
- KNAT6 (AT1G23380), homeobox protein knotted-1-like 6: PMID 14508003, 17601823
- KAN2 (AT1G32240), Homeodomain-like superfamily protein: PMID 17559509, 14508003
- BUM1 (AT1G62360), KNOX/ELK homeobox transcription factor: PMID 15208345
- KNAT2 (AT1G70510), homeobox knotted-like protein: PMID 19088331, 15833920, 14871310, 19891706, 17259263, 14508003, 12586863, 17601823
- YAB5 (AT2G26580), plant-specific transcription factor YABBY family protein: PMID 17559509
- ETT (AT2G33860), Transcriptional factor B3 family protein / auxin-responsive factor AUX/IAA-like protein: PMID 17559509
- AFO (AT2G45190), Plant-specific transcription factor YABBY family protein: PMID 14508003
- CUC1 (AT3G15170), NAC (No Apical Meristem) domain transcriptional regulator superfamily protein: PMID 18156293
- YAB3 (AT4G00180), Plant-specific transcription factor YABBY family protein: PMID 14508003
- KNAT1 (AT4G08150), homeobox knotted-like protein: PMID 18203921, 19088331, 15833920, 14871310, 19891706, 12787254, 14508003
- PTL (AT5G03680), Duplicated homeodomain-like superfamily protein: PMID 18156293
- KAN (AT5G16560), Homeodomain-like superfamily protein: PMID 18849474, 15208415, 17028202, 14508003, 17601823
- CUC2 (AT5G53950), NAC (No Apical Meristem) domain transcriptional regulator superfamily protein: PMID 18156293

Regulon: AS2 regulon
Regulator gene: AT1G65620, Lateral organ boundaries (LOB) domain family protein
